A logical model


Species
- MAPK_Module: levels 0-1. This node represents the Extracellular regulated Kinase, a MAPK. It is an important regulator of T cells activation and proliferation [2], [3].
- cMYC: levels 0-1
- Stress_Checkpoint_Module: levels 0-1
- FOXO: levels 0-1
- TORC1: levels 0-1
- p53: levels 0-1
- p21: levels 0-1
- CyclinD1: levels 0-1
- E2F1: levels 0-1
- RB: levels 0-1
- CyclinE: levels 0-1
- p27Kip1: levels 0-1
- G1S_Entry: levels 0-1
- Replication_Stress_G2M_Module: levels 0-1
- Metabolic_Competence: levels 0-1
- CDCA4: levels 0-1

Logical rules
- cMYC: otherwise 0
   inputs: TORC1 (activates), E2F1 (activates), MAPK_Module (activates)
- FOXO: otherwise 0
   inputs: cMYC (inhibits), MAPK_Module (inhibits)
- p53: otherwise 0
   inputs: Stress_Checkpoint_Module (activates)
- p21: otherwise 0
   inputs: p53 (activates), cMYC (inhibits)
- CyclinD1: otherwise 0
   inputs: p21 (inhibits), cMYC (activates), CyclinD1 (activates)
- E2F1: otherwise 0
   inputs: RB (inhibits), E2F1 (activates), CyclinE (activates), CyclinD1 (activates)
- RB: otherwise 0
   inputs: CyclinE (inhibits), CyclinD1 (inhibits)
- CyclinE: otherwise 0
   inputs: p21 (inhibits), E2F1 (activates), p27Kip1 (inhibits)
- p27Kip1: otherwise 0
   inputs: FOXO (activates)
- G1S_Entry: otherwise 0
   inputs: E2F1 (activates), Metabolic_Competence (activates)
- Replication_Stress_G2M_Module: otherwise 0
   inputs: G1S_Entry (activates)
- CDCA4: otherwise 0
   inputs: E2F1 (activates)

This is MyModel_Combined_SimulationTest (GINsim logical model, repository heshambarakat24/prolif-tex-atlas).



The model is organized into nine functional modules representing
TCR signaling, MAPK activation, calcium/NFAT-driven exhaustion,
NFkB-mediated survival, apoptosis, cell cycle control, stress responses,
metabolic regulation, and mitochondrial dynamics.